tmtopsb (ZFIN:ZDB-GENE-091118-50)
GO-CAM causal activity model. Organism: Danio rerio.

Annotated activities:
- tmtopsb has photoreceptor activity [direct assay: PMID 23776409]